Organism: Yersinia pestis bv. Antiqua (strain Antiqua)

Member: Acyl carrier protein, gene acpP (YPA_1925), UniProt Q1C6N1
  Location: Cytoplasm
  Function: Carrier of the growing fatty acid chain in fatty acid biosynthesis.
  Evidence for the pathway: by sequence model
Member: 3-hydroxydecanoyl-[acyl-carrier-protein] dehydratase, gene fabA (YPA_0723), UniProt Q1CA31, EC 4.2.1.59, 5.3.3.14
  a (3R)-hydroxyacyl-[ACP] = a (2E)-enoyl-[ACP] + H2O [RHEA:13097]
  (3R)-hydroxydecanoyl-[ACP] = (2E)-decenoyl-[ACP] + H2O [RHEA:41860]
  (2E)-decenoyl-[ACP] = (3Z)-decenoyl-[ACP] [RHEA:23568]
  Location: Cytoplasm
  Function: Necessary for the introduction of cis unsaturation into fatty acids. Catalyzes the dehydration of (3R)-3-hydroxydecanoyl-ACP to E-(2)-decenoyl-ACP and then its isomerization to Z-(3)-decenoyl-ACP. Can catalyze the dehydratase reaction for beta-hydroxyacyl-ACPs with saturated chain lengths up to 16:0, being most active on intermediate chain length.
  Evidence for the pathway: by sequence model
Member: Beta-ketoacyl-[acyl-carrier-protein] synthase III, gene fabH (YPA_1928), UniProt Q1C6M8, EC 2.3.1.180
  malonyl-[ACP] + acetyl-CoA + H(+) = 3-oxobutanoyl-[ACP] + CO2 + CoA [RHEA:12080]
  Location: Cytoplasm
  Function: Catalyzes the condensation reaction of fatty acid synthesis by the addition to an acyl acceptor of two carbons from malonyl-ACP. Catalyzes the first condensation reaction which initiates fatty acid synthesis and may therefore play a role in governing the total rate of fatty acid production. Possesses both acetoacetyl-ACP synthase and acetyl transacylase activities. Its substrate specificity determines the biosynthesis of branched-chain and/or straight-chain of fatty acids.
  Evidence for the pathway: by sequence model
Member: Enoyl-[acyl-carrier-protein] reductase [NADH], gene fabV (YPA_4149), UniProt Q1C0B2, EC 1.3.1.9
  a 2,3-saturated acyl-[ACP] + NAD(+) = a (2E)-enoyl-[ACP] + NADH + H(+) [RHEA:10240]
  Function: Involved in the final reduction of the elongation cycle of fatty acid synthesis (FAS II). Catalyzes the reduction of a carbon-carbon double bond in an enoyl moiety that is covalently linked to an acyl carrier protein (ACP).
  Evidence for the pathway: by sequence model

Pathway: fatty acid biosynthesis (lipid metabolism) in Yersinia pestis bv. Antiqua (strain Antiqua).
